Causal activity model. Organism: Saccharomyces cerevisiae S288C.

1. activity of YGR045C [GO_REF:0000015]
   occurs in: cellular_component [GO_REF:0000015]
   part of: biological_process [GO_REF:0000015]

Gene products: YGR045C

Model: enabled by YGR045C Scer